itaconate degradation

Organisms with evidence: Pseudomonas fluorescens, Pseudomonas sp. B2aba
Source: MetaCyc
The source copy stores no step order; order and directions below are inferred from shared metabolites.

Identifier: PWY-5749
Synonyms: itaconate degradation,2-methylsuccinate degradation
Pathway class: Carboxylic Acid Degradation
Expected taxonomic range: Opisthokonta; Bacteria
Key reactions: itaconyl-CoA hydratase
References: PMID 13502348, 16561921, 4284209, 14342240, 17451943, 14056350, 13783048

Summary:
itaconate is an unsaturated acid with conjugated double bonds and two carboxyl groups. The acid was discovered in 1837 [Baup37], and was named itaconate as an anagram of cis-aconitate, from which it was first derived by Crasso in 1840 [Turner41].

Because of its unique structure and characteristics, itaconate and its ester are useful materials for the bioindustry. It is used for the synthesis of fiber, resin, plastic, rubber, paints, surfactant, ion-exchange resins and lubricant [PMID 17451943].

Many microorganisms are able to grow on itaconate as their sole source of carbon [PMID 14056350, 16561921]. In addition, itaconate is oxidized in liver mitochondria in a pathway that involves activation to itaconyl-CoA followed by hydration and cleavage to yield acetyl-CoA and pyruvate [PMID 13502348, 13783048].

Pseudomonas sp. B2aba was shown to employ a pathway that is very similar to that found in liver mitochondria [PMID 4284209]. When cell-free extracts were incubated with itaconate, Mg2+, ions, coenzyme A and ATP, pyruvate was formed. The amount of pyruvate formed was proportional to the quantities of coenzyme A added. Synthetic itaconyl-CoA could replace itaconate, coenzyme A and ATP, suggesting that itaconate is first activated to itaconyl-CoA.

In addition, washed suspensions of Pseudomonas sp. B2aba grown on itaconate readily oxidized (S)-citramalate, whereas washed suspensions of the organism grown on succinate did not. Further studies established that in the presence of succinyl-CoA and itaconate (3S)-citramalyl-CoA is formed as an intermediate in the pathway. A similar conculsion was arrived in an earlier study with Pseudomonas fluorescens [PMID 14056350].

The three enzymes succinyl-CoA:itaconate CoA transferase, itaconyl-CoA hydratase and citramalyl-CoA lyase were partially purifed, and shown to catalyze the conversion of itaconate to pyruvate and acetyl-CoA in vitro. The first enzyme was also able to accept (S)-citramalate as substrate, enabling the organism to grow on (S)-citramalate. All of these enzymes were induced by growth on itaconate, (S)-citramalate or methylsuccinate.

A fourth enzyme, itaconyl-CoA synthetase, was isolated and shown to form itaconyl-CoA from itaconate. This enzyme was shown to be identical to (GDP-forming) succinyl-CoA synthetase, and was not inducible [PMID 4284209].

An identical pathway was also reported in a Micrococcus sp. [PMID 14342240].

Steps:
1. succinyl-CoA + itaconate => succinate + itaconyl-CoA (EC 2.8.3.22, 2.8.3.20; RXN-8987)
   enzyme: succinyl-CoA:itaconate CoA transferase, gene not recorded
2. itaconate + GTP + coenzyme A => itaconyl-CoA + GDP + phosphate (EC 6.2.1.4; RXN-8988)
   enzyme: itaconyl-CoA synthetase, gene not recorded (protein (GDP-forming) succinyl-CoA synthetase)
3. H2O + itaconyl-CoA => (3S)-citramalyl-CoA (EC 4.2.1.56; ITACONYL-COA-HYDRATASE-RXN)
   enzyme: itaconyl-CoA hydratase, gene not recorded
   follows step 1
4. (3S)-citramalyl-CoA => pyruvate + acetyl-CoA (EC 4.1.3.25; CITRAMALYL-COA-LYASE-RXN)
   enzyme: (S)-citramalyl-CoA lyase [Chloroflexus aurantiacus], encoded by mclA (Caur_0174)
   enzyme: citramalyl-CoA lyase, gene not recorded (protein subunit of citramalyl-S-ACP lyase); cofactors: Mg2+
   enzyme: citramalyl-CoA lyase, gene not recorded

Genes (1): mclA
